Pathway figure: Clinical update on head and neck cancer: molecular biology and ongoing challenges
Paper: Clinical update on head and neck cancer: molecular biology and ongoing challenges. Elham Alsahafi, et al. Cell Death Dis. 2019 Aug;10(8):540. PMC6629629, Fig. 3
Candidate Homo sapiens genes, from OCR of the figure and alias matching: EGFR, MTOR, CDKN2A, CDK6, CDK4, MDM2, CDK2

Caption: HPV oncogenesis occurs mainly in the tonsillar crypt epithelium of the oropharynx. Upon HPV infection, viral DNA is either integrated or exists in the cells in episomes. Regardless, this allows for transcription of viral oncoproteins E5, E6 and E7. The main dysregulation attributed to carcinogenesis in HPV-positive cases stems from the inhibition of p53 by the E6 viral protein, and of Rb by E7. This leads to entry into the cell cycle via release of E2F, and inhibition of p53-mediated cell death. It also results in the accumulation of p16, which subsequently acts as a surrogate marker of HPV infection in HNSCC. Though previously considered a minor player, E5 has also been shown to activate EGFR leading to further oncogenic potential. Amongst the signalling pathways shown to be activated in HPV-HNSCC, the PI3K pathway has been found to be significantly upregulated. This may in part be due to activation by ErbB family members, including both EGFR and Her3,,–
